ZDB-PUB-180512-7 polr1a
GO-CAM causal activity model. Organism: Danio rerio.

Activities:
1. activity of polr1a [PMID 29750247]
   is causally upstream of or within rRNA transcription [PMID 29750247]

Gene products: polr1a